Caption: Soluble phospholipid precursors: (G-6-P, glucose-6-phosphate; I-3-P, inositol-3-phosphate; C-P, choline phosphate; CDP-C, cytidinediphosphate choline). Phospholipids: (PA, phosphatidic acid; DAG, diacylglycerol; CDP-DAG, cytidinediphosphate diacylglycerol; PI, phosphatidylinositol; PS, phosphatidylserine; PE, phosphatidylethanolamine; PMME, phosphatidylmonomethylethanolamine; PDME, phosphatidyldimethylethanolamine; PC, phosphatidylcholine). Arrows represent routes of metabolic conversion. The names of the structural genes for enzymes catalyzing specific metabolic conversions are shown adjacent to the arrows. Genes that were shown in the present study to be repressed in the presence of inositol and choline ( and ) are underlined. Values indicate the fold level of repression in response to the combination of inositol and choline was well as the standard deviation in the level of expression (−/+) for indicated genes. The positions at which inositol and choline enter the metabolic pathway are boxed.
Paper: Genome Wide Analysis Reveals Inositol, not Choline, as the Major Effector of Ino2p-Ino4p and Unfolded Protein Response Target Gene Expression in Yeast. Stephen A. Jesch, et al. J Biol Chem. ;280(10):9106-9118. PMC1352320, F1
Pathway figure: Genome Wide Analysis Reveals Inositol, not Choline, as the Major Effector of Ino2p-Ino4p and Unfolded Protein Response Target Gene Expression in Yeast
